SynGO synapse annotation of Slc30a3
Organism: Mus musculus
Type: Gene Ontology causal activity model
Rationale: In this study, Cole et al report on the genetic disruption of ZnT-3 gene in mice (see Fig. 1 B and C for the verification). The authors perform immunocytochemistry for detection of ZnT-3 protein using a polyclonal antibody (immuno-EM) on the SVs in mossy fiber terminals in hippocampus (Fig. 5). The specificity of the immunodetection is verified by staining for ZnT-3 in WT, +/- and KO animals.. Experimental description: MATERIALS AND METHODS Generation of ZnT3 Knockout Mice. After isolating the ZnT3 gene from a 129Sv mouse genomic library (16), a targeting vector was constructed by replacing a 4.3-kb StuI- AflII fragment encoding the first four exons with a cassette containing nuclear lacZ (nlacZ) and a neomycin-resistance gene (neor) driven by the polII promoter.

Annotated activities:
1. activity of Slc30a3 [cell fractionation, electron microscopy, immunodetection assay, knockout, qualitative western immunoblotting: PMID 9990090]
   occurs in: synaptic vesicle membrane (part of hippocampal mossy fiber to CA3 synapse) [PMID 9990090]

2. activity of Slc30a3 [cell fractionation, electron microscopy, immunodetection assay, knockout, qualitative western immunoblotting: PMID 9990090]
   occurs in: synaptic vesicle membrane (part of glutamatergic synapse (part of hippocampal formation)) [PMID 9990090]

Gene products: Slc30a3